MNXR193581: steroid 17alpha-monooxygenase

Reaction: 17-hydroxyallopregnanolone (MNXM1132671) + an oxidized flavin (MNXM729100) + H2O (WATER) = a reduced flavin (MNXM728238) + 3beta-hydroxy-5alpha-pregnane-20-one (MNXM734599) + O2 (MNXM735438)
Not balanced or not checked.
EC numbers: 1.14.14.19 (steroid 17alpha-monooxygenase)

The same reaction in each source database:
- MetaCyc RXN-21975: 3beta-hydroxy-5alpha-pregnane-20-one + a reduced [NADPH-hemoprotein reductase] + dioxygen => 17-hydroxyallopregnanolone + an oxidized [NADPH-hemoprotein reductase] + H2O
